Automatic matches of the figure's words to Homo sapiens gene names (unchecked): APC, CRIP1, BBOX1, STUB1, CTNNB1, FAS, USP7, ATOX1, CRIP2, MTOR, BID, CCND1, IFNG, CXCL5, CXCL1, BAX, TRAP1, CCL5, VEGFC, CREB1

Caption: A The CRIP family and epithelial-mesenchymal transition (EMT). CRIP1 induces EMT by activating the Wnt/β-catenin signaling pathway and the GSK 3/mTOR signaling pathway. Additionally, CRIP1 interacts with BBOX1 and STUB1 to promote the ubiquitination and degradation of BBOX1, leading to nuclear accumulation of β-catenin that facilitates EMT induction. B The CRIP family and cell death. CRIP1 enhances Fas ubiquitination and degradation, inhibits caspase activation, and suppresses cellular apoptosis. CRIP1 inhibits apoptosis through modulation of the PI3K-Akt pathway. CRIP2 promotes TRAP1 expression to regulate cell apoptosis via mitochondrial pathways. Moreover, CRIP1 increases proteasome activity and autophagy through the CRIP1/USP7/PA200 axis. CRIP2 interacts with ATOX1 and ATOX1 transfers copper to CRIP2 causing ubiquitination and degradation of CRIP2 to increase ROS levels and activate autophagy. C The CRIP family and immunity. CRIP1 binds to NF-κB promoting its nuclear translocation while transcriptionally activating CXCL1/5 and promotes chemotactic migration and recruitment of MDSCs. Additionally, CRIP1 interacts with CREB1 to promote the expression of CCL5, recruit macrophages to promote the secretion of TNF-α, and finally enhance lymphatic permeability to cause tumor cell migration
Paper: Cysteine-rich intestinal protein family: structural overview, functional diversity, and roles in human disease. Xilin Ye, et al. Cell Death Discov. 2025;11(NA). PMC11928533, F3
Pathway figure: Diverse biological functions of the CRIP family
